adipose tissue development enabled by fstl1a Drer
Organism: Danio rerio
Type: Gene Ontology causal activity model

Activities:
1. activity of fstl1a [mutant phenotype: PMID 39644214]
   is causally upstream of or within positive regulation of adipose tissue development [mutant phenotype: PMID 39644214]

Gene products: fstl1a